Possible Homo sapiens genes, matched automatically to the figure's text: HMGCS1, AACS, ACLY

Caption: Under conditions of reduced glucose availability such as low carbohydrates/high‐fat diet, exercise, or fasting, the liver utilizes fatty acids mobilized from adipose tissue and ketogenic amino acids (i.e. leucine, lysine, phenylalanine, isoleucine, tryptophan, tyrosine, threonine) to produce acetoacetate (AcAc), 3‐β‐hydroxybutyrate (3HB), and acetone (Ac). Acetone is considered to have negligible metabolic significance and rapidly eliminated through urine and lungs. Ketone bodies cross the blood–brain barrier via monocarboxylate transporters (MCTs). Inside the cells, they may be directed toward anabolic or oxidative pathways depending on the developmental stage and cellular requirements. In the anabolic pathway taking place in the cytosol, acetoacetate is converted into acetoacetyl‐CoA (AcAc‐CoA) by acetoacetyl‐CoA synthase (AACS). AcAc‐CoA can be condensed with acetyl‐CoA to generate the precursor of sterols, 3‐hydroxy‐3‐methylglutaryl‐CoA (HMG‐CoA) by 3‐hydroxy‐3‐methylglutaryl‐CoA synthase 1 (HMGCS1). The acetyl‐CoA produced from AcAc‐CoA by cytosolic β‐ketothiolase (cBKD), or from citrate by ATP‐citrate lyase (ACLY), can be transformed in malonyl‐CoA for fatty acid synthesis. Amino acid can be synthesized utilizing intermediates of the TCA cycle. Oxidation of ketones occurs in the mitochondria (Mit) where AcAc directly taken up or generated from 3HB by 3‐β‐hydroxybutyrate dehydrogenase (BDH) is transformed into acetyl‐CoA via succinyl‐CoA‐3‐oxoacid CoA transferase (SCOT), and mitochondrial β‐ketothiolase (mBKD). The complete oxidation of AcAc yields 23 molecules of ATP, while 3HB generates 26 molecules of ATP.
Paper: Brain metabolism in health, aging, and neurodegeneration. Simonetta Camandola, et al. EMBO J. 2017 Jun 1;36(11):1474-1492. PMC5452017, F3
Pathway figure: Brain metabolism in health, aging, and neurodegeneration
